Curated chemical-gene interactions, Comparative Toxicogenomics Database (part 19 of 37)
Organism: Homo sapiens

- the compound inhibits the reaction [Colforsin results in increased expression of HSD3B2 mRNA] (PMID 20726872)
- [NOG protein co-treated with the compound co-treated with dorsomorphin co-treated with 4-(5-benzo(1,3)dioxol-5-yl-4-pyridin-2-yl-1H-imidazol-2-yl)benzamide] results in increased expression of HSPA12A mRNA (PMID 27188386)
- [NOG protein co-treated with the compound co-treated with dorsomorphin co-treated with 4-(5-benzo(1,3)dioxol-5-yl-4-pyridin-2-yl-1H-imidazol-2-yl)benzamide] results in increased expression of HSPA2 mRNA (PMID 27188386)
- [NOG protein co-treated with the compound co-treated with dorsomorphin co-treated with 4-(5-benzo(1,3)dioxol-5-yl-4-pyridin-2-yl-1H-imidazol-2-yl)benzamide] results in increased expression of HSPA4L mRNA (PMID 27188386)
- [Hydralazine co-treated with the compound] results in increased expression of HSPA8 mRNA (PMID 17183730)
- [NOG protein co-treated with the compound co-treated with dorsomorphin co-treated with 4-(5-benzo(1,3)dioxol-5-yl-4-pyridin-2-yl-1H-imidazol-2-yl)benzamide] results in increased expression of HSPA9 mRNA (PMID 27188386)
- [NOG protein co-treated with the compound co-treated with dorsomorphin co-treated with 4-(5-benzo(1,3)dioxol-5-yl-4-pyridin-2-yl-1H-imidazol-2-yl)benzamide] results in increased expression of HSPB8 mRNA (PMID 27188386)
- [NOG protein co-treated with the compound co-treated with dorsomorphin co-treated with 4-(5-benzo(1,3)dioxol-5-yl-4-pyridin-2-yl-1H-imidazol-2-yl)benzamide] results in decreased expression of HTRA3 mRNA (PMID 27188386)
- [Hydralazine co-treated with the compound] results in increased expression of HYI mRNA (PMID 17183730)
- [NOG protein co-treated with the compound co-treated with dorsomorphin co-treated with 4-(5-benzo(1,3)dioxol-5-yl-4-pyridin-2-yl-1H-imidazol-2-yl)benzamide] results in increased expression of ICA1 mRNA (PMID 27188386)
- [Hydralazine co-treated with the compound] results in increased expression of ICAM1 mRNA (PMID 17183730)
- [NOG protein co-treated with the compound co-treated with dorsomorphin co-treated with 4-(5-benzo(1,3)dioxol-5-yl-4-pyridin-2-yl-1H-imidazol-2-yl)benzamide] results in increased expression of ICAM3 mRNA (PMID 27188386)
- [NOG protein co-treated with the compound co-treated with dorsomorphin co-treated with 4-(5-benzo(1,3)dioxol-5-yl-4-pyridin-2-yl-1H-imidazol-2-yl)benzamide] results in decreased expression of ICE2 mRNA (PMID 27188386)
- [Hydralazine co-treated with the compound] results in increased expression of ICMT mRNA (PMID 17183730)
- [NOG protein co-treated with the compound co-treated with dorsomorphin co-treated with 4-(5-benzo(1,3)dioxol-5-yl-4-pyridin-2-yl-1H-imidazol-2-yl)benzamide] results in increased expression of ID2 mRNA (PMID 27188386)
- [NOG protein co-treated with the compound co-treated with dorsomorphin co-treated with 4-(5-benzo(1,3)dioxol-5-yl-4-pyridin-2-yl-1H-imidazol-2-yl)benzamide] results in increased expression of ID4 mRNA (PMID 27188386)
- [NOG protein co-treated with the compound co-treated with dorsomorphin co-treated with 4-(5-benzo(1,3)dioxol-5-yl-4-pyridin-2-yl-1H-imidazol-2-yl)benzamide] results in increased expression of IDH3A mRNA (PMID 27188386)
- [Hydralazine co-treated with the compound] results in increased expression of IDH3G mRNA (PMID 17183730)
- [NOG protein co-treated with the compound co-treated with dorsomorphin co-treated with 4-(5-benzo(1,3)dioxol-5-yl-4-pyridin-2-yl-1H-imidazol-2-yl)benzamide] results in increased expression of IDS mRNA (PMID 27188386)
- [NOG protein co-treated with the compound co-treated with dorsomorphin co-treated with 4-(5-benzo(1,3)dioxol-5-yl-4-pyridin-2-yl-1H-imidazol-2-yl)benzamide] results in increased expression of IFI30 mRNA (PMID 27188386)
- [NOG protein co-treated with the compound co-treated with dorsomorphin co-treated with 4-(5-benzo(1,3)dioxol-5-yl-4-pyridin-2-yl-1H-imidazol-2-yl)benzamide] results in increased expression of IFI44L mRNA (PMID 27188386)
- [NOG protein co-treated with the compound co-treated with dorsomorphin co-treated with 4-(5-benzo(1,3)dioxol-5-yl-4-pyridin-2-yl-1H-imidazol-2-yl)benzamide] results in increased expression of IFI6 mRNA (PMID 27188386)
- [NOG protein co-treated with the compound co-treated with dorsomorphin co-treated with 4-(5-benzo(1,3)dioxol-5-yl-4-pyridin-2-yl-1H-imidazol-2-yl)benzamide] results in increased expression of IFIT5 mRNA (PMID 27188386)
- [Hydralazine co-treated with the compound] results in increased expression of IFITM2 mRNA (PMID 17183730)
- [Hydralazine co-treated with the compound] results in increased expression of IFRD1 mRNA (PMID 17183730)
- [Hydralazine co-treated with the compound] results in increased expression of IFT22 mRNA (PMID 17183730)
- [Hydralazine co-treated with the compound] results in increased expression of IFT57 mRNA (PMID 17183730)
- [NOG protein co-treated with the compound co-treated with dorsomorphin co-treated with 4-(5-benzo(1,3)dioxol-5-yl-4-pyridin-2-yl-1H-imidazol-2-yl)benzamide] results in decreased expression of IFT57 mRNA (PMID 27188386)
- [NOG protein co-treated with the compound co-treated with dorsomorphin co-treated with 4-(5-benzo(1,3)dioxol-5-yl-4-pyridin-2-yl-1H-imidazol-2-yl)benzamide] results in decreased expression of IFT74 mRNA (PMID 27188386)
- [Hydralazine co-treated with the compound] results in increased expression of IGBP1 mRNA (PMID 17183730)
- [NOG protein co-treated with the compound co-treated with dorsomorphin co-treated with 4-(5-benzo(1,3)dioxol-5-yl-4-pyridin-2-yl-1H-imidazol-2-yl)benzamide] results in decreased expression of IGDCC4 mRNA (PMID 27188386)
- [NOG protein co-treated with the compound co-treated with dorsomorphin co-treated with 4-(5-benzo(1,3)dioxol-5-yl-4-pyridin-2-yl-1H-imidazol-2-yl)benzamide] results in increased expression of IGF1R mRNA (PMID 27188386)
- [Hydralazine co-treated with the compound] results in increased expression of IGF2BP2 mRNA (PMID 17183730)
- [NOG protein co-treated with the compound co-treated with dorsomorphin co-treated with 4-(5-benzo(1,3)dioxol-5-yl-4-pyridin-2-yl-1H-imidazol-2-yl)benzamide] results in increased expression of IGFBP2 mRNA (PMID 27188386)
- [NOG protein co-treated with the compound co-treated with dorsomorphin co-treated with 4-(5-benzo(1,3)dioxol-5-yl-4-pyridin-2-yl-1H-imidazol-2-yl)benzamide] results in increased expression of IGFBP7 mRNA (PMID 27188386)
- [NOG protein co-treated with the compound co-treated with dorsomorphin co-treated with 4-(5-benzo(1,3)dioxol-5-yl-4-pyridin-2-yl-1H-imidazol-2-yl)benzamide] results in increased expression of IGFBPL1 mRNA (PMID 27188386)
- [Hydralazine co-treated with the compound] results in increased expression of IGLL1 mRNA (PMID 17183730)
- [NOG protein co-treated with the compound co-treated with dorsomorphin co-treated with 4-(5-benzo(1,3)dioxol-5-yl-4-pyridin-2-yl-1H-imidazol-2-yl)benzamide] results in increased expression of IGSF10 mRNA (PMID 27188386)
- [NOG protein co-treated with the compound co-treated with dorsomorphin co-treated with 4-(5-benzo(1,3)dioxol-5-yl-4-pyridin-2-yl-1H-imidazol-2-yl)benzamide] results in increased expression of IGSF11 mRNA (PMID 27188386)
- [NOG protein co-treated with the compound co-treated with dorsomorphin co-treated with 4-(5-benzo(1,3)dioxol-5-yl-4-pyridin-2-yl-1H-imidazol-2-yl)benzamide] results in decreased expression of IGSF21 mRNA (PMID 27188386)
- [NOG protein co-treated with the compound co-treated with dorsomorphin co-treated with 4-(5-benzo(1,3)dioxol-5-yl-4-pyridin-2-yl-1H-imidazol-2-yl)benzamide] results in increased expression of IGSF3 mRNA (PMID 27188386)
- [NOG protein co-treated with the compound co-treated with dorsomorphin co-treated with 4-(5-benzo(1,3)dioxol-5-yl-4-pyridin-2-yl-1H-imidazol-2-yl)benzamide] results in increased expression of IL17RA mRNA (PMID 27188386)
- [NOG protein co-treated with the compound co-treated with dorsomorphin co-treated with 4-(5-benzo(1,3)dioxol-5-yl-4-pyridin-2-yl-1H-imidazol-2-yl)benzamide] results in decreased expression of IL17RD mRNA (PMID 27188386)
- [NOG protein co-treated with the compound co-treated with dorsomorphin co-treated with 4-(5-benzo(1,3)dioxol-5-yl-4-pyridin-2-yl-1H-imidazol-2-yl)benzamide] results in increased expression of IL1R1 mRNA (PMID 27188386)
- [NOG protein co-treated with the compound co-treated with dorsomorphin co-treated with 4-(5-benzo(1,3)dioxol-5-yl-4-pyridin-2-yl-1H-imidazol-2-yl)benzamide] results in decreased expression of IL1RAPL1 mRNA (PMID 27188386)
- [Hydralazine co-treated with the compound] results in increased expression of IL1RAPL2 mRNA (PMID 17183730)
- [NOG protein co-treated with the compound co-treated with dorsomorphin co-treated with 4-(5-benzo(1,3)dioxol-5-yl-4-pyridin-2-yl-1H-imidazol-2-yl)benzamide] results in increased expression of IL20RB mRNA (PMID 27188386)
- [Hydralazine co-treated with the compound] results in decreased expression of IL3 mRNA (PMID 17183730)
- [NOG protein co-treated with the compound co-treated with dorsomorphin co-treated with 4-(5-benzo(1,3)dioxol-5-yl-4-pyridin-2-yl-1H-imidazol-2-yl)benzamide] results in increased expression of IL6 mRNA (PMID 27188386)
- the compound inhibits the reaction [lipopolysaccharide, Escherichia coli O111 B4 results in increased expression of IL6 protein] (PMID 10700573)
- the compound inhibits the reaction [TAC1 protein results in increased expression of IL6 mRNA] (PMID 12807426)
- the compound inhibits the reaction [TAC1 protein results in increased secretion of IL6 protein] (PMID 12807426)
- [NOG protein co-treated with the compound co-treated with dorsomorphin co-treated with 4-(5-benzo(1,3)dioxol-5-yl-4-pyridin-2-yl-1H-imidazol-2-yl)benzamide] results in decreased expression of ILDR2 mRNA (PMID 27188386)
- [NOG protein co-treated with the compound co-treated with dorsomorphin co-treated with 4-(5-benzo(1,3)dioxol-5-yl-4-pyridin-2-yl-1H-imidazol-2-yl)benzamide] results in increased expression of IMP4 mRNA (PMID 27188386)
- [NOG protein co-treated with the compound co-treated with dorsomorphin co-treated with 4-(5-benzo(1,3)dioxol-5-yl-4-pyridin-2-yl-1H-imidazol-2-yl)benzamide] results in increased expression of IMPG1 mRNA (PMID 27188386)
- [NOG protein co-treated with the compound co-treated with dorsomorphin co-treated with 4-(5-benzo(1,3)dioxol-5-yl-4-pyridin-2-yl-1H-imidazol-2-yl)benzamide] results in increased expression of INAFM2 mRNA (PMID 27188386)
- [Hydralazine co-treated with the compound] results in increased expression of INAVA mRNA (PMID 17183730)
- [NOG protein co-treated with the compound co-treated with dorsomorphin co-treated with 4-(5-benzo(1,3)dioxol-5-yl-4-pyridin-2-yl-1H-imidazol-2-yl)benzamide] results in decreased expression of INAVA mRNA (PMID 27188386)
- [NOG protein co-treated with the compound co-treated with dorsomorphin co-treated with 4-(5-benzo(1,3)dioxol-5-yl-4-pyridin-2-yl-1H-imidazol-2-yl)benzamide] results in increased expression of INF2 mRNA (PMID 27188386)
- [NOG protein co-treated with the compound co-treated with dorsomorphin co-treated with 4-(5-benzo(1,3)dioxol-5-yl-4-pyridin-2-yl-1H-imidazol-2-yl)benzamide] results in decreased expression of ING4 mRNA (PMID 27188386)
- [NOG protein co-treated with the compound co-treated with dorsomorphin co-treated with 4-(5-benzo(1,3)dioxol-5-yl-4-pyridin-2-yl-1H-imidazol-2-yl)benzamide] results in decreased expression of ING5 mRNA (PMID 27188386)
- [NOG protein co-treated with the compound co-treated with dorsomorphin co-treated with 4-(5-benzo(1,3)dioxol-5-yl-4-pyridin-2-yl-1H-imidazol-2-yl)benzamide] results in increased expression of INHBA mRNA (PMID 27188386)
- [NOG protein co-treated with the compound co-treated with dorsomorphin co-treated with 4-(5-benzo(1,3)dioxol-5-yl-4-pyridin-2-yl-1H-imidazol-2-yl)benzamide] results in decreased expression of INMT mRNA (PMID 27188386)
- [Hydralazine co-treated with the compound] results in increased expression of INO80E mRNA (PMID 17183730)
- [NOG protein co-treated with the compound co-treated with dorsomorphin co-treated with 4-(5-benzo(1,3)dioxol-5-yl-4-pyridin-2-yl-1H-imidazol-2-yl)benzamide] results in increased expression of INPP4B mRNA (PMID 27188386)
- [NOG protein co-treated with the compound co-treated with dorsomorphin co-treated with 4-(5-benzo(1,3)dioxol-5-yl-4-pyridin-2-yl-1H-imidazol-2-yl)benzamide] results in increased expression of INPP5D mRNA (PMID 27188386)
- [NOG protein co-treated with the compound co-treated with dorsomorphin co-treated with 4-(5-benzo(1,3)dioxol-5-yl-4-pyridin-2-yl-1H-imidazol-2-yl)benzamide] results in increased expression of INPP5F mRNA (PMID 27188386)
- [NOG protein co-treated with the compound co-treated with dorsomorphin co-treated with 4-(5-benzo(1,3)dioxol-5-yl-4-pyridin-2-yl-1H-imidazol-2-yl)benzamide] results in increased expression of INSC mRNA (PMID 27188386)
- [NOG protein co-treated with the compound co-treated with dorsomorphin co-treated with 4-(5-benzo(1,3)dioxol-5-yl-4-pyridin-2-yl-1H-imidazol-2-yl)benzamide] results in decreased expression of INSM1 mRNA (PMID 27188386)
- [NOG protein co-treated with the compound co-treated with dorsomorphin co-treated with 4-(5-benzo(1,3)dioxol-5-yl-4-pyridin-2-yl-1H-imidazol-2-yl)benzamide] results in decreased expression of INTS6 mRNA (PMID 27188386)
- [NOG protein co-treated with the compound co-treated with dorsomorphin co-treated with 4-(5-benzo(1,3)dioxol-5-yl-4-pyridin-2-yl-1H-imidazol-2-yl)benzamide] results in decreased expression of INTS7 mRNA (PMID 27188386)
- [NOG protein co-treated with the compound co-treated with dorsomorphin co-treated with 4-(5-benzo(1,3)dioxol-5-yl-4-pyridin-2-yl-1H-imidazol-2-yl)benzamide] results in increased expression of IP6K3 mRNA (PMID 27188386)
- [NOG protein co-treated with the compound co-treated with dorsomorphin co-treated with 4-(5-benzo(1,3)dioxol-5-yl-4-pyridin-2-yl-1H-imidazol-2-yl)benzamide] results in decreased expression of IPO5 mRNA (PMID 27188386)
- [NOG protein co-treated with the compound co-treated with dorsomorphin co-treated with 4-(5-benzo(1,3)dioxol-5-yl-4-pyridin-2-yl-1H-imidazol-2-yl)benzamide] results in decreased expression of IPP mRNA (PMID 27188386)
- [NOG protein co-treated with the compound co-treated with dorsomorphin co-treated with 4-(5-benzo(1,3)dioxol-5-yl-4-pyridin-2-yl-1H-imidazol-2-yl)benzamide] results in decreased expression of IPW mRNA (PMID 27188386)
- [NOG protein co-treated with the compound co-treated with dorsomorphin co-treated with 4-(5-benzo(1,3)dioxol-5-yl-4-pyridin-2-yl-1H-imidazol-2-yl)benzamide] results in increased expression of IQGAP1 mRNA (PMID 27188386)
- [NOG protein co-treated with the compound co-treated with dorsomorphin co-treated with 4-(5-benzo(1,3)dioxol-5-yl-4-pyridin-2-yl-1H-imidazol-2-yl)benzamide] results in increased expression of IQGAP2 mRNA (PMID 27188386)
- [NOG protein co-treated with the compound co-treated with dorsomorphin co-treated with 4-(5-benzo(1,3)dioxol-5-yl-4-pyridin-2-yl-1H-imidazol-2-yl)benzamide] results in increased expression of IRF2BP2 mRNA (PMID 27188386)
- [NOG protein co-treated with the compound co-treated with dorsomorphin co-treated with 4-(5-benzo(1,3)dioxol-5-yl-4-pyridin-2-yl-1H-imidazol-2-yl)benzamide] results in increased expression of IRF6 mRNA (PMID 27188386)
- [Hydralazine co-treated with the compound] results in increased expression of IRF7 mRNA (PMID 17183730)
- [NOG protein co-treated with the compound co-treated with dorsomorphin co-treated with 4-(5-benzo(1,3)dioxol-5-yl-4-pyridin-2-yl-1H-imidazol-2-yl)benzamide] results in decreased expression of IRF7 mRNA (PMID 27188386)
- [NOG protein co-treated with the compound co-treated with dorsomorphin co-treated with 4-(5-benzo(1,3)dioxol-5-yl-4-pyridin-2-yl-1H-imidazol-2-yl)benzamide] results in increased expression of IRS1 mRNA (PMID 27188386)
- [NOG protein co-treated with the compound co-treated with dorsomorphin co-treated with 4-(5-benzo(1,3)dioxol-5-yl-4-pyridin-2-yl-1H-imidazol-2-yl)benzamide] results in increased expression of IRX2 mRNA (PMID 27188386)
- [Hydralazine co-treated with the compound] results in increased expression of IRX3 mRNA (PMID 17183730)
- [NOG protein co-treated with the compound co-treated with dorsomorphin co-treated with 4-(5-benzo(1,3)dioxol-5-yl-4-pyridin-2-yl-1H-imidazol-2-yl)benzamide] results in increased expression of IRX3 mRNA (PMID 27188386)
- [NOG protein co-treated with the compound co-treated with dorsomorphin co-treated with 4-(5-benzo(1,3)dioxol-5-yl-4-pyridin-2-yl-1H-imidazol-2-yl)benzamide] results in increased expression of IRX4 mRNA (PMID 27188386)
- [NOG protein co-treated with the compound co-treated with dorsomorphin co-treated with 4-(5-benzo(1,3)dioxol-5-yl-4-pyridin-2-yl-1H-imidazol-2-yl)benzamide] results in increased expression of IRX5 mRNA (PMID 27188386)
- [Hydralazine co-treated with the compound] results in increased expression of ISCA2 mRNA (PMID 17183730)
- [NOG protein co-treated with the compound co-treated with dorsomorphin co-treated with 4-(5-benzo(1,3)dioxol-5-yl-4-pyridin-2-yl-1H-imidazol-2-yl)benzamide] results in increased expression of ISL1 mRNA (PMID 27188386)
- [NOG protein co-treated with the compound co-treated with dorsomorphin co-treated with 4-(5-benzo(1,3)dioxol-5-yl-4-pyridin-2-yl-1H-imidazol-2-yl)benzamide] results in decreased expression of IST1 mRNA (PMID 27188386)
- [NOG protein co-treated with the compound co-treated with dorsomorphin co-treated with 4-(5-benzo(1,3)dioxol-5-yl-4-pyridin-2-yl-1H-imidazol-2-yl)benzamide] results in decreased expression of ITFG2 mRNA (PMID 27188386)
- [NOG protein co-treated with the compound co-treated with dorsomorphin co-treated with 4-(5-benzo(1,3)dioxol-5-yl-4-pyridin-2-yl-1H-imidazol-2-yl)benzamide] results in increased expression of ITGA2 mRNA (PMID 27188386)
- [NOG protein co-treated with the compound co-treated with dorsomorphin co-treated with 4-(5-benzo(1,3)dioxol-5-yl-4-pyridin-2-yl-1H-imidazol-2-yl)benzamide] results in increased expression of ITGA4 mRNA (PMID 27188386)
- [NOG protein co-treated with the compound co-treated with dorsomorphin co-treated with 4-(5-benzo(1,3)dioxol-5-yl-4-pyridin-2-yl-1H-imidazol-2-yl)benzamide] results in increased expression of ITGA8 mRNA (PMID 27188386)
- [NOG protein co-treated with the compound co-treated with dorsomorphin co-treated with 4-(5-benzo(1,3)dioxol-5-yl-4-pyridin-2-yl-1H-imidazol-2-yl)benzamide] results in increased expression of ITGA9 mRNA (PMID 27188386)
- [Hydralazine co-treated with the compound] results in decreased expression of ITGAM mRNA (PMID 17183730)
- [NOG protein co-treated with the compound co-treated with dorsomorphin co-treated with 4-(5-benzo(1,3)dioxol-5-yl-4-pyridin-2-yl-1H-imidazol-2-yl)benzamide] results in decreased expression of ITGB5 mRNA (PMID 27188386)
- [NOG protein co-treated with the compound co-treated with dorsomorphin co-treated with 4-(5-benzo(1,3)dioxol-5-yl-4-pyridin-2-yl-1H-imidazol-2-yl)benzamide] results in increased expression of ITIH5 mRNA (PMID 27188386)
- [NOG protein co-treated with the compound co-treated with dorsomorphin co-treated with 4-(5-benzo(1,3)dioxol-5-yl-4-pyridin-2-yl-1H-imidazol-2-yl)benzamide] results in increased expression of ITM2A mRNA (PMID 27188386)
- [Hydralazine co-treated with the compound] results in increased expression of ITPK1-AS1 mRNA (PMID 17183730)
- [NOG protein co-treated with the compound co-treated with dorsomorphin co-treated with 4-(5-benzo(1,3)dioxol-5-yl-4-pyridin-2-yl-1H-imidazol-2-yl)benzamide] results in increased expression of ITPR1 mRNA (PMID 27188386)
- [NOG protein co-treated with the compound co-treated with dorsomorphin co-treated with 4-(5-benzo(1,3)dioxol-5-yl-4-pyridin-2-yl-1H-imidazol-2-yl)benzamide] results in increased expression of ITPR2 mRNA (PMID 27188386)
- [NOG protein co-treated with the compound co-treated with dorsomorphin co-treated with 4-(5-benzo(1,3)dioxol-5-yl-4-pyridin-2-yl-1H-imidazol-2-yl)benzamide] results in increased expression of ITPR3 mRNA (PMID 27188386)
- [NOG protein co-treated with the compound co-treated with dorsomorphin co-treated with 4-(5-benzo(1,3)dioxol-5-yl-4-pyridin-2-yl-1H-imidazol-2-yl)benzamide] results in increased expression of ITPRID2 mRNA (PMID 27188386)
- [NOG protein co-treated with the compound co-treated with dorsomorphin co-treated with 4-(5-benzo(1,3)dioxol-5-yl-4-pyridin-2-yl-1H-imidazol-2-yl)benzamide] results in increased expression of ITPRIP mRNA (PMID 27188386)
- [Hydralazine co-treated with the compound] results in increased expression of ITSN1 mRNA (PMID 17183730)
- [Hydralazine co-treated with the compound] results in increased expression of ITSN2 mRNA (PMID 17183730)
- [NOG protein co-treated with the compound co-treated with dorsomorphin co-treated with 4-(5-benzo(1,3)dioxol-5-yl-4-pyridin-2-yl-1H-imidazol-2-yl)benzamide] results in decreased expression of JADE1 mRNA (PMID 27188386)
- [NOG protein co-treated with the compound co-treated with dorsomorphin co-treated with 4-(5-benzo(1,3)dioxol-5-yl-4-pyridin-2-yl-1H-imidazol-2-yl)benzamide] results in decreased expression of JAG1 mRNA (PMID 27188386)
- the compound inhibits the reaction [Cyclophosphamide results in decreased expression of JAG1 protein] (PMID 34658283)
- [NOG protein co-treated with the compound co-treated with dorsomorphin co-treated with 4-(5-benzo(1,3)dioxol-5-yl-4-pyridin-2-yl-1H-imidazol-2-yl)benzamide] results in increased expression of JAK1 mRNA (PMID 27188386)
- [NOG protein co-treated with the compound co-treated with dorsomorphin co-treated with 4-(5-benzo(1,3)dioxol-5-yl-4-pyridin-2-yl-1H-imidazol-2-yl)benzamide] results in decreased expression of JAK3 mRNA (PMID 27188386)
- [NOG protein co-treated with the compound co-treated with dorsomorphin co-treated with 4-(5-benzo(1,3)dioxol-5-yl-4-pyridin-2-yl-1H-imidazol-2-yl)benzamide] results in decreased expression of JAKMIP2-AS1 mRNA (PMID 27188386)
- [Hydralazine co-treated with the compound] results in increased expression of JARID2 mRNA (PMID 17183730)
- [NOG protein co-treated with the compound co-treated with dorsomorphin co-treated with 4-(5-benzo(1,3)dioxol-5-yl-4-pyridin-2-yl-1H-imidazol-2-yl)benzamide] results in increased expression of JAZF1 mRNA (PMID 27188386)
- [NOG protein co-treated with the compound co-treated with dorsomorphin co-treated with 4-(5-benzo(1,3)dioxol-5-yl-4-pyridin-2-yl-1H-imidazol-2-yl)benzamide] results in increased expression of JCAD mRNA (PMID 27188386)
- [NOG protein co-treated with the compound co-treated with dorsomorphin co-treated with 4-(5-benzo(1,3)dioxol-5-yl-4-pyridin-2-yl-1H-imidazol-2-yl)benzamide] results in increased expression of JDP2 mRNA (PMID 27188386)
- [Hydralazine co-treated with the compound] results in increased expression of JMJD1C mRNA (PMID 17183730)
- [NOG protein co-treated with the compound co-treated with dorsomorphin co-treated with 4-(5-benzo(1,3)dioxol-5-yl-4-pyridin-2-yl-1H-imidazol-2-yl)benzamide] results in increased expression of JPH1 mRNA (PMID 27188386)
- [NOG protein co-treated with the compound co-treated with dorsomorphin co-treated with 4-(5-benzo(1,3)dioxol-5-yl-4-pyridin-2-yl-1H-imidazol-2-yl)benzamide] results in increased expression of JPH2 mRNA (PMID 27188386)
- [NOG protein co-treated with the compound co-treated with dorsomorphin co-treated with 4-(5-benzo(1,3)dioxol-5-yl-4-pyridin-2-yl-1H-imidazol-2-yl)benzamide] results in increased expression of JPH4 mRNA (PMID 27188386)
- [NOG protein co-treated with the compound co-treated with dorsomorphin co-treated with 4-(5-benzo(1,3)dioxol-5-yl-4-pyridin-2-yl-1H-imidazol-2-yl)benzamide] results in increased expression of JPT1 mRNA (PMID 27188386)
- [NOG protein co-treated with the compound co-treated with dorsomorphin co-treated with 4-(5-benzo(1,3)dioxol-5-yl-4-pyridin-2-yl-1H-imidazol-2-yl)benzamide] results in decreased expression of JPT2 mRNA (PMID 27188386)
- [NOG protein co-treated with the compound co-treated with dorsomorphin co-treated with 4-(5-benzo(1,3)dioxol-5-yl-4-pyridin-2-yl-1H-imidazol-2-yl)benzamide] results in increased expression of JUN mRNA (PMID 27188386)
- [Hydralazine co-treated with the compound] results in increased expression of KANK1 mRNA (PMID 17183730)
- [Hydralazine co-treated with the compound] results in increased expression of KANK4 mRNA (PMID 17183730)
- [NOG protein co-treated with the compound co-treated with dorsomorphin co-treated with 4-(5-benzo(1,3)dioxol-5-yl-4-pyridin-2-yl-1H-imidazol-2-yl)benzamide] results in increased expression of KANK4 mRNA (PMID 27188386)
- [NOG protein co-treated with the compound co-treated with dorsomorphin co-treated with 4-(5-benzo(1,3)dioxol-5-yl-4-pyridin-2-yl-1H-imidazol-2-yl)benzamide] results in decreased expression of KANSL1-AS1 mRNA (PMID 27188386)
- [NOG protein co-treated with the compound co-treated with dorsomorphin co-treated with 4-(5-benzo(1,3)dioxol-5-yl-4-pyridin-2-yl-1H-imidazol-2-yl)benzamide] results in decreased expression of KAT14 mRNA (PMID 27188386)
- [NOG protein co-treated with the compound co-treated with dorsomorphin co-treated with 4-(5-benzo(1,3)dioxol-5-yl-4-pyridin-2-yl-1H-imidazol-2-yl)benzamide] results in decreased expression of KAT2B mRNA (PMID 27188386)
- [NOG protein co-treated with the compound co-treated with dorsomorphin co-treated with 4-(5-benzo(1,3)dioxol-5-yl-4-pyridin-2-yl-1H-imidazol-2-yl)benzamide] results in decreased expression of KAT6B mRNA (PMID 27188386)
- [NOG protein co-treated with the compound co-treated with dorsomorphin co-treated with 4-(5-benzo(1,3)dioxol-5-yl-4-pyridin-2-yl-1H-imidazol-2-yl)benzamide] results in decreased expression of KAT7 mRNA (PMID 27188386)
- [NOG protein co-treated with the compound co-treated with dorsomorphin co-treated with 4-(5-benzo(1,3)dioxol-5-yl-4-pyridin-2-yl-1H-imidazol-2-yl)benzamide] results in decreased expression of KBTBD11 mRNA (PMID 27188386)
- [NOG protein co-treated with the compound co-treated with dorsomorphin co-treated with 4-(5-benzo(1,3)dioxol-5-yl-4-pyridin-2-yl-1H-imidazol-2-yl)benzamide] results in decreased expression of KBTBD2 mRNA (PMID 27188386)
- [NOG protein co-treated with the compound co-treated with dorsomorphin co-treated with 4-(5-benzo(1,3)dioxol-5-yl-4-pyridin-2-yl-1H-imidazol-2-yl)benzamide] results in decreased expression of KBTBD4 mRNA (PMID 27188386)
- [NOG protein co-treated with the compound co-treated with dorsomorphin co-treated with 4-(5-benzo(1,3)dioxol-5-yl-4-pyridin-2-yl-1H-imidazol-2-yl)benzamide] results in increased expression of KBTBD8 mRNA (PMID 27188386)
- [NOG protein co-treated with the compound co-treated with dorsomorphin co-treated with 4-(5-benzo(1,3)dioxol-5-yl-4-pyridin-2-yl-1H-imidazol-2-yl)benzamide] results in decreased expression of KCNA1 mRNA (PMID 27188386)
- [NOG protein co-treated with the compound co-treated with dorsomorphin co-treated with 4-(5-benzo(1,3)dioxol-5-yl-4-pyridin-2-yl-1H-imidazol-2-yl)benzamide] results in increased expression of KCNA2 mRNA (PMID 27188386)
- [Hydralazine co-treated with the compound] results in decreased expression of KCNA7 mRNA (PMID 17183730)
- [NOG protein co-treated with the compound co-treated with dorsomorphin co-treated with 4-(5-benzo(1,3)dioxol-5-yl-4-pyridin-2-yl-1H-imidazol-2-yl)benzamide] results in decreased expression of KCNB1 mRNA (PMID 27188386)
- [NOG protein co-treated with the compound co-treated with dorsomorphin co-treated with 4-(5-benzo(1,3)dioxol-5-yl-4-pyridin-2-yl-1H-imidazol-2-yl)benzamide] results in decreased expression of KCNC3 mRNA (PMID 27188386)
- [NOG protein co-treated with the compound co-treated with dorsomorphin co-treated with 4-(5-benzo(1,3)dioxol-5-yl-4-pyridin-2-yl-1H-imidazol-2-yl)benzamide] results in decreased expression of KCND2 mRNA (PMID 27188386)
- [NOG protein co-treated with the compound co-treated with dorsomorphin co-treated with 4-(5-benzo(1,3)dioxol-5-yl-4-pyridin-2-yl-1H-imidazol-2-yl)benzamide] results in increased expression of KCNE1 mRNA (PMID 27188386)
- [NOG protein co-treated with the compound co-treated with dorsomorphin co-treated with 4-(5-benzo(1,3)dioxol-5-yl-4-pyridin-2-yl-1H-imidazol-2-yl)benzamide] results in increased expression of KCNG1 mRNA (PMID 27188386)
- [NOG protein co-treated with the compound co-treated with dorsomorphin co-treated with 4-(5-benzo(1,3)dioxol-5-yl-4-pyridin-2-yl-1H-imidazol-2-yl)benzamide] results in decreased expression of KCNG3 mRNA (PMID 27188386)
- [NOG protein co-treated with the compound co-treated with dorsomorphin co-treated with 4-(5-benzo(1,3)dioxol-5-yl-4-pyridin-2-yl-1H-imidazol-2-yl)benzamide] results in decreased expression of KCNH5 mRNA (PMID 27188386)
- [NOG protein co-treated with the compound co-treated with dorsomorphin co-treated with 4-(5-benzo(1,3)dioxol-5-yl-4-pyridin-2-yl-1H-imidazol-2-yl)benzamide] results in increased expression of KCNH7 mRNA (PMID 27188386)
- [NOG protein co-treated with the compound co-treated with dorsomorphin co-treated with 4-(5-benzo(1,3)dioxol-5-yl-4-pyridin-2-yl-1H-imidazol-2-yl)benzamide] results in decreased expression of KCNJ13 mRNA (PMID 27188386)
- [NOG protein co-treated with the compound co-treated with dorsomorphin co-treated with 4-(5-benzo(1,3)dioxol-5-yl-4-pyridin-2-yl-1H-imidazol-2-yl)benzamide] results in decreased expression of KCNJ2 mRNA (PMID 27188386)
- [NOG protein co-treated with the compound co-treated with dorsomorphin co-treated with 4-(5-benzo(1,3)dioxol-5-yl-4-pyridin-2-yl-1H-imidazol-2-yl)benzamide] results in decreased expression of KCNJ4 mRNA (PMID 27188386)
- [NOG protein co-treated with the compound co-treated with dorsomorphin co-treated with 4-(5-benzo(1,3)dioxol-5-yl-4-pyridin-2-yl-1H-imidazol-2-yl)benzamide] results in increased expression of KCNJ8 mRNA (PMID 27188386)
- [NOG protein co-treated with the compound co-treated with dorsomorphin co-treated with 4-(5-benzo(1,3)dioxol-5-yl-4-pyridin-2-yl-1H-imidazol-2-yl)benzamide] results in increased expression of KCNK1 mRNA (PMID 27188386)

Compound: Valproic Acid (MeSH D014635)
